Ortholog: N-methyl-L-proline demethylase
KEGG ortholog K22551
Symbol: hpbA
EC: 1.5.3.-

[Functional classification]
* KEGG Orthology (KO) > Not Included in Pathway or Brite > Unclassified: metabolism > Enzymes with EC numbers

[Cross-references]
* COG: COG1902 COG0446

[References]
* Kumar R et al. Prediction and biochemical demonstration of a catabolic pathway for the osmoprotectant proline betaine. MBio 5:e00933-13 (2014) doi:10.1128/mBio.00933-13
* Zhao S et al. Discovery of new enzymes and metabolic pathways by using structure and genome context. Nature 502:698-702 (2013) doi:10.1038/nature12576
